# CCNA2
Organism: Homo sapiens
Identifier: P20248
Protein name: Cyclin-A2

Regulation collected from pathway and interaction resources:
CDK2 (Cyclin-dependent kinase 2) activates CCNA2 [BioGRID, CancerCellMap, Cui2007, DIP, HINT, HPRD, IntAct, KEGG, Kinexus, Lit-BM-17, NetPath, PhosphoPoint, PhosphoSite, SIGNOR, SPIKE, Wang, iPTMnet; PMID 11377199, 11983168, 12044161, 12244298, 12941338, 14656438, 15189033, 15455144, 16290148, 7630397, 10924145, 10559988, 10930425, 24358021, 11141566, 12191604, 12501191, 12869192, 15239650, 15469821, 15713378, 15828833, 15890360, 16096642, 16209941, 16325401, 16431923, 16492568, 16707497, 16942020, 16997559, 17051658, 17095507, 17254966, 17570665, 18177895, 18835709, 18929484, 19097791, 19472269, 19483727, 19603809, 20141146, 20146435, 20153204, 21241890, 22921070, 23252711, 23301767, 24304238, 25852190, 26320860, 26496610, 27090615, 28005359, 28039837, 30943029, 30976006, 31309634, 33422522, 33536622, 33711765, 33961781, 34288692, 35271311, 35749742, 36931035, 37400515, 7553852, 8397207, 8475101, 8662825, 8684460, 8756328, 9632134, 11907280, 10652300, 11940657, 12853968, 15557281, 15647383, 17361108, 18471975, 19631451, 19773423, 20733051, 21447625, 23455922, 23602568, 24302728, 25669885, 26186194, 8463339, 9380407, 9660939, 9716181, 9724724, 10477583, 17145710]
CDKN1B (Cyclin-dependent kinase inhibitor 1B) inhibits CCNA2 [HINT, HPRD, IntAct, Lit-BM-17, SPIKE, Wang; PMID 12501191, 15469821, 15652749, 15890360, 16209941, 17254966, 18177895, 20596027, 26496610, 30976006, 31822694, 33536622, 33961781, 34591612, 37400515, 8684460, 9632134, 9724724, 12947099, 26186194, 9311993, 9660939, 9716181, 17145710]
CDKN1A (Cyclin-dependent kinase inhibitor 1) inhibits CCNA2 [Cui2007, DIP, HINT, HPRD, IntAct, Lit-BM-17, Wang; PMID 8242751, 15890360, 16009130, 26496610, 30833792, 33961781, 8662825, 8756624, 9632134, 12947099, 17679094, 21308745, 23443559, 26186194, 9380407, 9660939]
CDC20 (Cell division cycle protein 20 homolog) inhibits CCNA2 [ACSN, ELM, HINT, HPRD, SPIKE; PMID 15577895, 15840442, 25669885, 10679238, 19483727, 19826003, 20733051, 25306918, 26496610, 27522463, 31455778, 32152539, 32307883, 33961781, 18471975]
RB1 (Retinoblastoma-associated protein) activates CCNA2 [Cui2007, HINT, LMPID, Wang; PMID 10486249, 12501191, 12676926, 8626527, 8647086, 9053846, 9190208, 9885575, 9891042]
CDK1 (Cyclin-dependent kinase 1) acts on CCNA2 [BioGRID, Cui2007, DIP, HINT, HPRD, PhosphoPoint, SPIKE, Wang; PMID 8423786, 1833185, 25852190, 26496610, 32707033, 33961781, 10924145, 17145710]
E2F1 (Transcription factor E2F1) activates CCNA2 [ACSN, HINT, HPRD, LMPID, SPIKE, Wang; PMID 15510213, 12501191, 21653699, 7969176, 8458319, 9199321, 11420730, 18319725]
RBL1 (Retinoblastoma-like protein 1) inhibits CCNA2 [HINT, HPRD, LMPID, SPIKE; PMID 12501191, 33961781, 8798463, 12439743, 1532458, 8230483, 11884610, 18319725]
SKP2 (S-phase kinase-associated protein 2) inhibits CCNA2 [BioGRID, ELM, HINT, HPRD, InnateDB, Wang; PMID 33989513, 10559858, 16209941, 26496610, 33961781, 9858587, 15355997]
RBL2 (Retinoblastoma-like protein 2) inhibits CCNA2 [HINT, HPRD, SPIKE; PMID 12006580, 17531812, 33961781, 8253383, 18319725]
E2F3 (Transcription factor E2F3) activates CCNA2 [ACSN, HPRD, SPIKE; PMID 10733529, 15510213, 11980909, 18319725]
ANAPC10 (Anaphase-promoting complex subunit 10) acts on CCNA2 [ACSN, HINT; PMID 15577895, 15840442, 31455778]
APC+CDC20 complex inhibits CCNA2 [SPIKE; PMID 15577895, 18319725, 18471975]
CCNH+CDK7+MNAT1 complex activates CCNA2 [SPIKE; PMID 11959850, 12814430, 18319725]
CDK7 (Cyclin-dependent kinase 7) acts on CCNA2 [ACSN, HINT; PMID 11959850, 11113184, 33961781]
E2F4 (Transcription factor E2F4) inhibits CCNA2 [ACSN, SPIKE; PMID 10766737, 15510213, 18319725]
CDK3 (Cyclin-dependent kinase 3) acts on CCNA2 [HINT, HPRD, PhosphoPoint; PMID 33961781, 8626584]
E2F2 (Transcription factor E2F2) activates CCNA2 [ACSN, SPIKE; PMID 15510213, 18319725]
E2F6 (Transcription factor E2F6) activates CCNA2 [ACSN, SPIKE; PMID 12771133, 18319725]
E2F8 (Transcription factor E2F8) inhibits CCNA2 [ACSN, SPIKE; PMID 16179649, 18319725]
ELAVL1 (ELAV-like protein 1) activates CCNA2 [KEGG, SPIKE; PMID 12963828, 18519672]
TAF1 (Transcription initiation factor TFIID subunit 1) acts on CCNA2 [HPRD, PhosphoPoint, SPIKE; PMID 9660973, 16713569]
ZBTB16 (Zinc finger and BTB domain-containing protein 16) inhibits CCNA2 [SPIKE; PMID 10023668, 18246121]
ANAPC1+ANAPC10+ANAPC11+ANAPC13+ANAPC2+ANAPC4+ANAPC5+ANAPC7+CDC16+CDC23+CDC26+CDC27 complex inhibits CCNA2 [SIGNOR; PMID 21596315]
CDC25A (M-phase inducer phosphatase 1) activates CCNA2 [SIGNOR; PMID 16682204]
KAT2B (Histone acetyltransferase KAT2B) inhibits CCNA2 [SPIKE; PMID 19483727]
NEK5 (Serine/threonine-protein kinase Nek5) activates CCNA2 [SIGNOR; PMID 30675923]
NFYA+NFYB+NFYC complex activates CCNA2 [SPIKE; PMID 17289878]
USP37 (Ubiquitin carboxyl-terminal hydrolase 37) activates CCNA2 [SIGNOR; PMID 21596315]
Signalling regulators without a cited paper, each activates CCNA2: ATF2, DDAH2, FOSL1, FOSL2, IFNG, JUN, JUNB, JUND, PTP4A1, STAT5A, STAT5B, TFDP1, TFDP2 [Wang]
Signalling regulators without a cited paper, each inhibits CCNA2: CDKN1C, MDM2 [Wang]
FOSB+JUN complex induces transcription of CCNA2 [ExTRI, NTNU.Curated; PMID 12121977, 15574764, 15737994, 17182846, 17347653, 20531301, 21029732, 21069729, 23385061, 9486962, 9511728]
FOSB+JUNB complex induces transcription of CCNA2 [ExTRI, NTNU.Curated; PMID 12121977, 15574764, 15737994, 17182846, 17347653, 20531301, 21029732, 21069729, 23385061, 9486962, 9511728]
FOSB+JUND complex induces transcription of CCNA2 [ExTRI, NTNU.Curated; PMID 12121977, 15574764, 15737994, 17182846, 17347653, 20531301, 21029732, 21069729, 23385061, 9486962, 9511728]
FOSL1+JUN complex induces transcription of CCNA2 [ExTRI, NTNU.Curated; PMID 12121977, 15574764, 15737994, 17182846, 17347653, 20531301, 21029732, 21069729, 23385061, 9486962, 9511728]
FOSL1+JUNB complex induces transcription of CCNA2 [ExTRI, NTNU.Curated; PMID 12121977, 15574764, 15737994, 17182846, 17347653, 20531301, 21029732, 21069729, 23385061, 9486962, 9511728]
FOSL1+JUND complex induces transcription of CCNA2 [ExTRI, NTNU.Curated; PMID 12121977, 15574764, 15737994, 17182846, 17347653, 20531301, 21029732, 21069729, 23385061, 9486962, 9511728]
FOSL2+JUN complex induces transcription of CCNA2 [ExTRI, NTNU.Curated; PMID 12121977, 15574764, 15737994, 17182846, 17347653, 20531301, 21029732, 21069729, 23385061, 9486962, 9511728]
FOSL2+JUNB complex induces transcription of CCNA2 [ExTRI, NTNU.Curated; PMID 12121977, 15574764, 15737994, 17182846, 17347653, 20531301, 21029732, 21069729, 23385061, 9486962, 9511728]
FOSL2+JUND complex induces transcription of CCNA2 [ExTRI, NTNU.Curated; PMID 12121977, 15574764, 15737994, 17182846, 17347653, 20531301, 21029732, 21069729, 23385061, 9486962, 9511728]
FOS+JUN complex induces transcription of CCNA2 [ExTRI, NTNU.Curated; PMID 12121977, 15574764, 15737994, 17182846, 17347653, 20531301, 21029732, 21069729, 23385061, 9486962, 9511728]
FOS+JUNB complex induces transcription of CCNA2 [ExTRI, NTNU.Curated; PMID 12121977, 15574764, 15737994, 17182846, 17347653, 20531301, 21029732, 21069729, 23385061, 9486962, 9511728]
FOS+JUND complex induces transcription of CCNA2 [ExTRI, NTNU.Curated; PMID 12121977, 15574764, 15737994, 17182846, 17347653, 20531301, 21029732, 21069729, 23385061, 9486962, 9511728]
JUN complex induces transcription of CCNA2 [ExTRI, NTNU.Curated; PMID 12121977, 15574764, 15737994, 17182846, 17347653, 20531301, 21029732, 21069729, 23385061, 9486962, 9511728]
JUNB complex induces transcription of CCNA2 [ExTRI, NTNU.Curated; PMID 12121977, 15574764, 15737994, 17182846, 17347653, 20531301, 21029732, 21069729, 23385061, 9486962, 9511728]
JUNB+JUND complex induces transcription of CCNA2 [ExTRI, NTNU.Curated; PMID 12121977, 15574764, 15737994, 17182846, 17347653, 20531301, 21029732, 21069729, 23385061, 9486962, 9511728]
JUND complex induces transcription of CCNA2 [ExTRI, NTNU.Curated; PMID 12121977, 15574764, 15737994, 17182846, 17347653, 20531301, 21029732, 21069729, 23385061, 9486962, 9511728]
JUN+JUNB complex induces transcription of CCNA2 [ExTRI, NTNU.Curated; PMID 12121977, 15574764, 15737994, 17182846, 17347653, 20531301, 21029732, 21069729, 23385061, 9486962, 9511728]
JUN+JUND complex induces transcription of CCNA2 [ExTRI, NTNU.Curated; PMID 12121977, 15574764, 15737994, 17182846, 17347653, 20531301, 21029732, 21069729, 23385061, 9486962, 9511728]
JUN (Transcription factor Jun) induces transcription of CCNA2 [ExTRI, NTNU.Curated; PMID 15574764, 15737994, 17182846, 20531301, 21029732, 21069729, 23385061, 9486962, 9511728]
TP53 (Cellular tumor antigen p53) represses transcription of CCNA2 [ExTRI, NTNU.Curated, RegNetwork, TRED, TRRUST, DoRothEA confidence A; PMID 16571800, 16931621, 19671680, 21952947, 8270002, 8641461, 9275177, 9360984]
E2F1 (Transcription factor E2F1) induces transcription of CCNA2 [ExTRI, IntAct, KEGG, NTNU.Curated, TFactS, DoRothEA confidence A; PMID 10594784, 11264255, 14681231, 20580656, 24335704, 7623816, 9178900]
MYC (Myc proto-oncogene protein) induces transcription of CCNA2 [ExTRI, GEREDB, SIGNOR, TFactS, TRRUST, DoRothEA confidence A; PMID 10713672, 12835716, 12937171, 14519204, 14729654, 7608142, 8386381]
CREB1 (Cyclic AMP-responsive element-binding protein 1) represses transcription of CCNA2 [ExTRI, GEREDB, NTNU.Curated; PMID 11160720, 12869629, 17325033, 19343785, 20857405, 8641461]
TAF1 (Transcription initiation factor TFIID subunit 1) induces transcription of CCNA2 [ExTRI, GEREDB, NTNU.Curated; PMID 10086334, 11287574, 17166848, 22711989, 9334328, 9388200]
ZBTB16 (Zinc finger and BTB domain-containing protein 16) represses transcription of CCNA2 [DoRothEA-A, ExTRI, KEGG, PAZAR, TRRUST, DoRothEA confidence A; PMID 10023668, 11920165, 14527952, 18504436, 20731660]
CREM (cAMP-responsive element modulator) represses transcription of CCNA2 [ExTRI, GEREDB, JASPAR, TRRUST, DoRothEA confidence A; PMID 15024072, 15752744, 7760825, 9280058]
E2F4 (Transcription factor E2F4) induces transcription of CCNA2 [DoRothEA-A, ExTRI, HTRIdb, IntAct, NTNU.Curated, PAZAR, RegNetwork, TRED, DoRothEA confidence A; PMID 15448153, 17121828, 17531812, 21311680]
HMGA2 (High mobility group protein HMGI-C) induces transcription of CCNA2 [ExTRI, SIGNOR; PMID 14645522, 17005673, 17324944, 21566082]
ATF2 (Cyclic AMP-dependent transcription factor ATF-2) induces transcription of CCNA2 [ExTRI, NTNU.Curated; PMID 10777595, 7843287, 9511728]
E4F1 (Transcription factor E4F1) represses transcription of CCNA2 [DoRothEA-A, ExTRI, HTRI, HTRIdb, TRRUST, DoRothEA confidence A; PMID 11283272, 14645522, 15805267]
SP1 (Transcription factor Sp1) represses transcription of CCNA2 [ExTRI, TRRUST, DoRothEA confidence D; PMID 11237594, 18368381, 8270002]
ATF1 (Cyclic AMP-dependent transcription factor ATF-1) induces transcription of CCNA2 [ExTRI, NTNU.Curated; PMID 10683356, 7843287]
ESR1 (Estrogen receptor) induces transcription of CCNA2 [ExTRI, TRRUST, DoRothEA confidence D; PMID 15217513, 17681750]
AR (Androgen receptor) regulates transcription of CCNA2 [HTRIdb; PMID 20610535]
ATF3 (Cyclic AMP-dependent transcription factor ATF-3) represses transcription of CCNA2 [ExTRI, GEREDB, NTNU.Curated; PMID 16984628]
ATF4 (Cyclic AMP-dependent transcription factor ATF-4) represses transcription of CCNA2 [ExTRI, NTNU.Curated; PMID 9511728]
BATF2 (Basic leucine zipper transcriptional factor ATF-like 2) induces transcription of CCNA2 [ExTRI, NTNU.Curated; PMID 20531301]
CUX1 (Homeobox protein cut-like 1) induces transcription of CCNA2 [ExTRI, NTNU.Curated; PMID 18064384]
CUX1 (Protein CASP) induces transcription of CCNA2 [ExTRI, NTNU.Curated; PMID 18064384]
E2F3 (Transcription factor E2F3) induces transcription of CCNA2 [TRRUST, DoRothEA confidence D; PMID 16909110]
EGR1 (Early growth response protein 1) induces transcription of CCNA2 [ExTRI, NTNU.Curated, PAZAR, DoRothEA confidence D; PMID 15492009]
ETS1 (Protein C-ets-1) induces transcription of CCNA2 [ExTRI, NTNU.Curated, PAZAR, DoRothEA confidence D; PMID 23216019]
FOS (Protein c-Fos) induces transcription of CCNA2 [ExTRI, NTNU.Curated, PAZAR, DoRothEA confidence D; PMID 9486962]
FOSL1 (Fos-related antigen 1) induces transcription of CCNA2 [ExTRI, NTNU.Curated; PMID 17347653]
FOXG1 (Forkhead box protein G1) induces transcription of CCNA2 [ExTRI, NTNU.Curated; PMID 11387330]
FOXP3 (Forkhead box protein P3) regulates transcription of CCNA2 [HTRIdb; PMID 20554955]
GATA4 (Transcription factor GATA-4) induces transcription of CCNA2 [ExTRI, GEREDB, NTNU.Curated; PMID 18591257]
HCFC1 (Host cell factor 1) induces transcription of CCNA2 [GOA; PMID 23629655]
ID2 (DNA-binding protein inhibitor ID-2) represses transcription of CCNA2 [ExTRI, NTNU.Curated; PMID 10891368]
JDP2 (Jun dimerization protein 2) represses transcription of CCNA2 [ExTRI, NTNU.Curated; PMID 20802531]
JUNB (Transcription factor JunB) induces transcription of CCNA2 [ExTRI, NTNU.Curated; PMID 12121977]
KLF5 (Krueppel-like factor 5) induces transcription of CCNA2 [ExTRI, NTNU.Curated; PMID 21566082]
KMT2E (Histone reader KMT2E) induces transcription of CCNA2 [GOA; PMID 23629655]
NFATC2 (Nuclear factor of activated T-cells, cytoplasmic 2) represses transcription of CCNA2 [ExTRI, NTNU.Curated; PMID 17637565]
NR4A1 (Nuclear receptor subfamily 4immunitygroup A member 1) represses transcription of CCNA2 [TRRUST, DoRothEA confidence D; PMID 12842839]
RBL1 (Retinoblastoma-like protein 1) represses transcription of CCNA2 [TRRUST; PMID 8642699]
SOX6 (Transcription factor SOX-6) represses transcription of CCNA2 [TRRUST, DoRothEA confidence D; PMID 21084391]
STOX1 (Storkhead-box protein 1) induces transcription of CCNA2 [GOA; PMID 22253775]
TFDP1 (Transcription factor Dp-1) induces transcription of CCNA2 [ExTRI, NTNU.Curated; PMID 24335704]
YBX1 (Y-box-binding protein 1) induces transcription of CCNA2 [ExTRI, NTNU.Curated; PMID 12695516]
ZHX2 (Zinc fingers and homeoboxes protein 2) represses transcription of CCNA2 [ExTRI, TRRUST, DoRothEA confidence D; PMID 22406477]
hsa-let-7b-5p targets the mRNA of CCNA2 [miRTarBase; PMID 18379589]
hsa-miR-10b* targets the mRNA of CCNA2 [miRTarBase; PMID 23125021]
hsa-miR-130b-3p targets the mRNA of CCNA2 [miRTarBase; PMID 24681352]
hsa-miR-132 targets the mRNA of CCNA2 [miRTarBase; PMID 21329664]
hsa-miR-145 targets the mRNA of CCNA2 [miRecords; PMID 19996289]
hsa-miR-146;hsa-miR-146a targets the mRNA of CCNA2 [miRTarBase; PMID 19944095]
hsa-miR-212-3p targets the mRNA of CCNA2 [miRTarBase; PMID 21329664]
hsa-miR-24-3p targets the mRNA of CCNA2 [miR2Disease, miRTarBase, miRecords; PMID 19748357]
hsa-miR-27b targets the mRNA of CCNA2 [miRTarBase; PMID 24974217]
hsa-miR-29c targets the mRNA of CCNA2 [miRTarBase; PMID 32154226]
Small molecules without a cited paper, each acts on CCNA2: 2733526 [CancerDrugsDB]
Phosphorylation at Ser154 by CDK2 [KEA, PhosphoSite, SIGNOR; PMID 10652300]
Binding partners, no direction known: BRCA1 [HPRD, SPIKE; PMID 10373534, 9244350, 16713569]; BRCA2 [HINT, HPRD; PMID 15800615, 15800651]; CKS1B [BioGRID, HINT; PMID 11907280, 16209941, 19483727, 26496610, 33961781]; CUL1 [HINT, InnateDB; PMID 16209941, 26496610, 9736735]; EIF2AK2 [HINT, InnateDB; PMID 21903422, 33961781]; HIRA [HPRD, LMPID; PMID 11238922]; ITGB3BP [HPRD, LMPID, Lit-BM-17; PMID 10673397]; ORC1 [HINT, SPIKE; PMID 11931757, 26496610, 31309634, 33961781, 17145710]; PCNA [DIP, HINT; PMID 10930425, 33961781]; PML [KEGG]; RARA [KEGG]; SKP1 [HINT, HPRD; PMID 16209941, 26496610, 33961781, 9858587]; SP1 [BioGRID, HINT; PMID 11598016, 16575904, 11237594]

Intercellular roles and location: intracellular
NetPath pathways: B cell receptor (BCR)